Curated chemical-gene interactions, Comparative Toxicogenomics Database
Organism: Mus musculus

The compound results in decreased activity of protein:
- Gad1 (PMID 19730755)

Compound: 2-methylimidazole (MeSH C032655)
